Xaa-Pro dipeptidase
KEGG ortholog K14213
Symbol: PEPD
EC: 3.4.13.9

Diseases:
* Prolidase deficiency (H01119)

Functional classification:
* KEGG Orthology (KO) > Brite Hierarchies > Protein families: metabolism > Peptidases and inhibitors
* Enzymes > 3. Hydrolases > 3.4  Acting on peptide bonds (peptidases) > 3.4.13  Dipeptidases > 3.4.13.9  Xaa-Pro dipeptidase
* Peptidases and inhibitors > Metallo peptidases > Family M24

Genes in model organisms:
* Homo sapiens (human): PEPD
* Mus musculus (house mouse): Pepd
* Drosophila melanogaster (fruit fly): Dip-C
* Caenorhabditis elegans (nematode): K12C11.1
* Saccharomyces cerevisiae (budding yeast): YFR006W
* Arabidopsis thaliana (thale cress): AT4G29490
* Rattus norvegicus (rat): Pepd
* Danio rerio (zebrafish): pepd
* Oryza sativa japonica (Japanese rice): 4328771

Cross-references:
* GO: 0016805

References:
* Tanoue A et al. Structural organization of the gene for human prolidase (peptidase D) and demonstration of a partial gene deletion in a patient with prolidase deficiency. J Biol Chem 265:11306-11 (1990) PMID:1972707
